Caption: Energetic metabolic reprogramming in tubular epithelial cells during sepsis-induced AKI. Activated HIF-1α promotes the transformation of pyruvate into lactate, and inhibits the transformation of pyruvate into acetyl-CoA, thus blocking entry into the Krebs cycle. HIF-1α also induces the expression of PKM2, and slows down the conversion of phosphoenol pyruvate to pyruvate. HK is activated by Akt or O2− and increases glucose-6-phosphate dehydrogenase activity which is linked to increased PPP activity. As ATP levels decrease, AMPK is activated. AMPK leads to induction of mitochondrial biogenesis by PGC-1α, inhibits mTORC, and activates mitophagy by phosphorylating the serine/threonine protein kinase ULK1. Acetyl-CoA, acetyl-coenzyme A; PKM2, M2 isoform of pyruvate kinase; HK, hexokinase; PPP, pentose phosphate pathway; mTORC, mammalian target of rapamycin complex.
Paper: Mitochondria in Sepsis-Induced AKI. Jian Sun, et al. J Am Soc Nephrol. 2019 Jul;30(7):1151-1161. PMC6622414, F1
Pathway figure: Energetic metabolic reprogramming in tubular epithelial cells during sepsis-induced AKI
